3,4,6-Trichloro-cis-1,2-dihydroxycyclohexa-3,5-diene (cpd09311) in ModelSEED biochemistry

formula C6H5Cl3O2, charge 0, mass 214.0; SMILES O[C@@H]1C(Cl)=CC(Cl)=C(Cl)[C@@H]1O; InChIKey REPDFJGEZLAWCC-RITPCOANSA-N

Synonyms: (1R,2S)-3,4,6-trichlorocyclohexa-3,5-diene-1,2-diol; 1,2,4-trichlorobenzene dihydrodiol; 3,4,6-trichloro-cis-1,2-dihydroxy-1,2-dihydrocyclohexa-3,5-diene; 3,4,6-trichloro-cis-1,2-dihydro9xy-1,2-dihydrocyclohexa-3,5-diene

KEGG C12832; MetaCyc CPD-10623

Formed in:
- NADH + O2 + H+ + Trichlorobenzene A => NAD + 3,4,6-Trichloro-cis-1,2-dihydroxycyclohexa-3,5-diene (rxn04646, EC 1.14.12.-)
Consumed in:
- NAD + 3,4,6-Trichloro-cis-1,2-dihydroxycyclohexa-3,5-diene => NADH + H+ + 3,4,6-Trichlorocatechol (rxn04647, EC 1.3.1.19, 1.3.1.an)